ASB10 (Homo sapiens): relations recorded in Comparative Toxicogenomics Database

ASB10 is affected by aflatoxin B1 [PMID 30157460]; benzo[a]pyrene [PMID 27901495]; fulvestrant [PMID 31601247]; triclosan [PMID 30510588]; valproic acid [PMID 29154799].